MNXR202959: reaction in the MetaNetX namespace

Reaction: 2 AH2 (MNXM1105763) + (4Z,15Z)-mesobilirubin IXalpha (MNXM61495) = 2 A (MNXM35) + urobilinogen (MNXM5986)
Not balanced or not checked.
Compounds:
- AH2 (MNXM1105763; chebi:17499), H4*, charge 0, SMILES [H][*]([H])([H])[H]
- (4Z,15Z)-mesobilirubin IXalpha (MNXM61495; chebi:229696), C33H38N4O6, charge -2, SMILES CCC1=C(C)/C(=C/C2=C(C)C(CCC(=O)[O-])=C(CC3=C(CCC(=O)[O-])C(C)=C(/C=C4\NC(=O)C(C)=C4CC)N3)N2)NC1=O
- A (MNXM35; chebi:13193), H4*, charge 0, SMILES [H][*]([H])([H])[H]
- urobilinogen (MNXM5986; chebi:228218), C33H42N4O6, charge -2, SMILES CCC1=C(C)C(CC2=C(C)C(CCC(=O)[O-])=C(CC3=C(CCC(=O)[O-])C(C)=C(CC4NC(=O)C(C)=C4CC)N3)N2)NC1=O

The same reaction in each source database:
- Rhea 79063: urobilinogen + 2 A = (4Z,15Z)-mesobilirubin IXalpha + 2 AH2
